2-aminoadipate transaminase
KEGG ortholog K26062
EC: 2.6.1.39

## Reactions catalysed
  L-2-Aminoadipate + 2-Oxoglutarate <=> 2-Oxoadipate + L-Glutamate (R01939)

## Pathways
  Lysine degradation (map00310)
  Metabolic pathways (map01100)
  Microbial metabolism in diverse environments (map01120)

## Modules
  Lysine degradation, bacteria, L-lysine => D-lysine => succinate (M00960)

## Functional classification
  Enzymes > 2. Transferases > 2.6  Transferring nitrogenous groups > 2.6.1  Transaminases > 2.6.1.39  2-aminoadipate transaminase

## Cross-references
  COG: COG0160
  GO: 0047536

## References
  Thompson MG et al. Massively Parallel Fitness Profiling Reveals Multiple Novel Enzymes in Pseudomonas putida Lysine Metabolism. mBio 10:e02577-18 (2019) PMID:31064836
